Reaction: Octaketide bicyclic intermediate + NADPH + H+ <=> (R)-Chiral alcohol + NADP+
KEGG reaction R09309

## Equation
Octaketide bicyclic intermediate + NADPH + H+ <=> (R)-Chiral alcohol + NADP+

## Compounds
- NADPH (C00005, C21H30N7O17P3)
- NADP+ (C00006, C21H29N7O17P3)
- H+ (C00080, H)
- Octaketide bicyclic intermediate (C18353, C16H13O5R)
- (R)-Chiral alcohol (C18355, C16H15O5SR)

## Substrate-product pairs
- NADPH / NADP+ (RC00001)

## Pathways
- Biosynthesis of type II polyketide products (map01057)
- Biosynthesis of secondary metabolites (map01110)

## Enzymes
- (EC 1.1.1.-)

## Orthologs
- ketoreductase RED2 (gra6, RED2, K14633)
